TRiC/CCT Chaperone Is Implicated in Alzheimer's Disease Based on Patient GWAS and an RNAi Screen in ABeta-Expressing Caenorhabditis elegans
The TRiC/CCT Chaperone Is Implicated in Alzheimer's Disease Based on Patient GWAS and an RNAi Screen in Aβ-Expressing Caenorhabditis elegans . Eleonora Khabirova, et al. PLoS One. 2014;9(7):e102985. PMC4117641, F5

Four human orthologues of worm screen gene products (MOB4, TCP1, CCT8 and ACTB) have +1 interactomes that overlap more than expected with the +1 interactome of the GWAS white+grey gene products. Two of these are components of the abundant cytoplasmic TRiC/CCT chaperone, the third (MOB4) interacts closely and fourth (ACTB), along with tubulin, is an important substrate. TRiC/CCT interacts with STK24 and PP2a to form a complex that regulates the MAPK pathway. This network of interactions may have a bearing on tau phosphorylation and neuronal regeneration.

Possible Homo sapiens genes, matched automatically to the figure's text: MOB4, TCP1, STK24, CCT8, NHS, ACTB
